Reaction: diphosphate (MNXM11) + (1S,4E,8E,12E)-2,2,5,9,13-pentamethylcyclopentadeca-4,8,12-trien-1-ol (MNXM1368178) = (2E,6E,10E)-geranylgeranyl diphosphate (MNXM728266) + H2O (WATER)
Mass and charge balanced.

The same reaction in each source database:
- MetaCyc: geranylgeranyl diphosphate + H2O => (1S,4E,8E,12E)-2,2,5,9,13-pentamethylcyclopentadeca-4,8,12-trien-1-ol + diphosphate
- Rhea: (2E,6E,10E)-geranylgeranyl diphosphate + H2O = (1S,4E,8E,12E)-2,2,5,9,13-pentamethylcyclopentadeca-4,8,12-trien-1-ol + diphosphate
- ModelSEED: H2O + Geranylgeranyl diphosphate = PPi + H+ + (1S,4E,8E,12E)-2,2,5,9,13-pentamethylcyclopentadeca-4,8,12-trien-1-ol

Names: pentamethylcyclopentadecatrienol synthase
EC numbers: 4.2.3.151 (pentamethylcyclopentadecatrienol synthase)
Source identifiers: MetaCyc RXN-15708, Rhea 43000, ModelSEED rxn47334
MetaNetX MNXR196396
